Interplay between innate immunity and hepatitis E virus (HEV)
Hepatitis E Virus: How It Escapes Host Innate Immunity. Sébastien Lhomme, et al. Vaccines (Basel). 2020 Sep;8(3):422. PMC7564545, F2

Interplay between innate immunity and hepatitis E virus (HEV). Double-stranded (ds) HEV RNA is detected in the cytoplasm by retinoic acid-inducible gene I (RIG-I) and melanoma differentiation-associated protein 5 (MDA5), leading to type I and type III interferon (IFN) production. TLR3 detects HEV RNA in the endosomal compartment. The protease domain (Pro) of the ORF1 protein inhibits signaling via RIG-I and prevents IFN induction by removing ubiquitin from RIG-I and TANK binding kinase 1 (TBK-1). Pro and Met can also interfere with the MDA5 signaling pathway. The methyltransferase domain (Met) also acts on RIG-I to reduce IFN production, and interferes with ferritin secretion to decrease the inflammatory response. The X domain (X) and the capsid protein ORF2 inhibit the phosphorylation (P) of IFN regulatory protein 3 (IRF3). Conversely, the ORF3 protein stimulates the direct production of type I IFN via RIG-I, while ORF3 interferes with TLR3 synthesis. ORF3 and part of ORF1 (methyltransferase + Y domain + Protease: Met-Y-Pro) also bind to STAT1 to restrict its phosphorylation and the activation of the downstream cascade, thus inhibiting IFN-stimulated gene (ISG) expression, including that of “interferon-induced protein with tetratricopeptide repeats 1” (IFIT1) and ISG15. Abbreviations include IKKε: IκB-kinase-epsilon; IRF3, 7 or 9: IFN regulatory protein 3, 7 or 9; ISRE: interferon-stimulated response element; MAVS: mitochondrial antiviral-signaling protein; STAT1 or 2: signal transducer and activator of transcription 1 or 2; and Ub: ubiquitin.

Text mining of the figure suggests these Homo sapiens genes: TYK2, STAT1, STAT2, MAVS, TLR3, TBK1, IRF3, IRF7, IFIT1, ISG15, IRF9
Text mining of the figure suggests these Mus musculus genes: Tyk2, Stat1, Stat2, Mavs, Tlr3, Tbk1, Irf3, Irf7, Ifit1, Isg15, Ifna, Irf9
